Organism: Mus musculus
Source: miRTarBase
Content: experimentally tested microRNA to target interactions; genes are those of the organism named

Weak evidence from HITS-CLIP聽, PMID 24038734 (2):
Vma22, Ing5

microRNA: hsa-miR-4701-3p
